Subunit: ATRX
Organism: Homo sapiens

Complexes listed under this subunit:
- ATRX x2 [PDB; PDB:3qln, PDB:5y6o]